BioModels BIOMD0000000595: Capuani2015 - Binding of Cbl and Grb2 to EGFR (Early Activation Model - EAM) (part 3 of 6)

Organism: Homo sapiens
Publication: PMID 26264748
Annotated as: GO:0007173

464. RL11UL  dissociates to  CG and RL11UU: RL11UL <=> CG + RL11UU
   modifier: RL11UL
   rate = ku68 * RL11UL
465. Grb2 and RL11CU  bind yielding  RL11LU: Grb2 + RL11CU <=> RL11LU
   modifiers: Grb2, RL11CU
   rate = kbcg * Grb2 * RL11CU
466. RL11LU  dissociates to  Grb2 and RL11CU: RL11LU <=> Grb2 + RL11CU
   modifier: RL11LU
   rate = kucg * RL11LU
467. Grb2 and RL11CU  bind yielding  RL11CG: Grb2 + RL11CU <=> RL11CG
   modifiers: Grb2, RL11CU
   rate = kb68 * Grb2 * RL11CU
468. RL11CG  dissociates to  Grb2 and RL11CU: RL11CG <=> Grb2 + RL11CU
   modifier: RL11CG
   rate = ku68 * RL11CG
469. Grb2 and RL11LU  bind yielding  RL11LG: Grb2 + RL11LU <=> RL11LG
   modifiers: Grb2, RL11LU
   rate = kb68 * Grb2 * RL11LU
470. RL11LG  dissociates to  Grb2 and RL11LU: RL11LG <=> Grb2 + RL11LU
   modifier: RL11LG
   rate = ku68 * RL11LG
471. RL11LU  transforms in (singly-bound -> doubly-bound)  RL11CC: RL11LU <=> RL11CC
   modifier: RL11LU
   rate = kb68P * RL11LU
472. RL11CC  tranforms in (doubly-bound -> singly-bound)  RL11LU: RL11CC <=> RL11LU
   modifier: RL11CC
   rate = ku68M * RL11CC
473. Cbl and RL11UG  bind yielding  RL11CG: Cbl + RL11UG <=> RL11CG
   modifiers: Cbl, RL11UG
   rate = kb45 * Cbl * RL11UG
474. RL11CG  dissociates to  Cbl and RL11UG: RL11CG <=> Cbl + RL11UG
   modifier: RL11CG
   rate = ku45 * RL11CG
475. CG and RL11UG  bind yielding  RL11LG: CG + RL11UG <=> RL11LG
   modifiers: CG, RL11UG
   rate = kb45 * CG * RL11UG
476. RL11LG  dissociates to  CG and RL11UG: RL11LG <=> CG + RL11UG
   modifier: RL11LG
   rate = ku45 * RL11LG
477. Cbl and RL11UG  bind yielding  RL11UL: Cbl + RL11UG <=> RL11UL
   modifiers: Cbl, RL11UG
   rate = kbcg * Cbl * RL11UG
478. RL11UL  dissociates to Cbl and RL11UG: RL11UL <=> Cbl + RL11UG
   modifier: RL11UL
   rate = kucg * RL11UL
479. RL11UL  transforms in (singly-bound -> doubly-bound)  RL11CC: RL11UL <=> RL11CC
   modifier: RL11UL
   rate = kb45P * RL11UL
480. RL11CC  tranforms in (doubly-bound -> singly-bound)  RL11UL: RL11CC <=> RL11UL
   modifier: RL11CC
   rate = ku45M * RL11CC
481. RL11CG  transforms in (Cbl bind Grb2 directly)  RL11CC: RL11CG <=> RL11CC
   modifier: RL11CG
   rate = kbcgP * RL11CG
482. RL11CC  tranforms in (Cbl-Grb2 loose direct binding, but stay bound to EGFR)  RL11CG: RL11CC <=> RL11CG
   modifier: RL11CC
   rate = kucgM * RL11CC
483. Grb2 and RL11CG  bind yielding  RL11LG: Grb2 + RL11CG <=> RL11LG
   modifiers: Grb2, RL11CG
   rate = kbcg * Grb2 * RL11CG
484. RL11LG  dissociates to  Grb2 and RL11CG: RL11LG <=> Grb2 + RL11CG
   modifier: RL11LG
   rate = kucg * RL11LG
485. Grb2 and RL02UU  bind yielding  RL02UG: Grb2 + RL02UU <=> RL02UG
   modifiers: Grb2, RL02UU
   rate = 2 * kb68 * Grb2 * RL02UU
486. RL02UG  dissociates to  Grb2 and RL02UU: RL02UG <=> Grb2 + RL02UU
   modifier: RL02UG
   rate = ku68 * RL02UG
487. CG and RL02UU  bind yielding  RL02UL: CG + RL02UU <=> RL02UL
   modifiers: CG, RL02UU
   rate = 2 * kb68 * CG * RL02UU
488. RL02UL  dissociates to  CG and RL02UU: RL02UL <=> CG + RL02UU
   modifier: RL02UL
   rate = ku68 * RL02UL
489. Cbl and RL02UG  bind yielding  RL02UL: Cbl + RL02UG <=> RL02UL
   modifiers: Cbl, RL02UG
   rate = kbcg * Cbl * RL02UG
490. RL02UL  dissociates to Cbl and RL02UG: RL02UL <=> Cbl + RL02UG
   modifier: RL02UL
   rate = kucg * RL02UL
491. Cbl and RL12UU  bind yielding  RL12CU: Cbl + RL12UU <=> RL12CU
   modifiers: Cbl, RL12UU
   rate = kb45 * Cbl * RL12UU
492. RL12CU  dissociates to  Cbl and RL12UU: RL12CU <=> Cbl + RL12UU
   modifier: RL12CU
   rate = ku45 * RL12CU
493. CG and RL12UU  bind yielding  RL12LU: CG + RL12UU <=> RL12LU
   modifiers: CG, RL12UU
   rate = kb45 * CG * RL12UU
494. RL12LU  dissociates to  CG and RL12UU: RL12LU <=> CG + RL12UU
   modifier: RL12LU
   rate = ku45 * RL12LU
495. Grb2 and RL12UU  bind yielding  RL12UG: Grb2 + RL12UU <=> RL12UG
   modifiers: Grb2, RL12UU
   rate = 2 * kb68 * Grb2 * RL12UU
496. RL12UG  dissociates to  Grb2 and RL12UU: RL12UG <=> Grb2 + RL12UU
   modifier: RL12UG
   rate = ku68 * RL12UG
497. CG and RL12UU  bind yielding  RL12UL: CG + RL12UU <=> RL12UL
   modifiers: CG, RL12UU
   rate = 2 * kb68 * CG * RL12UU
498. RL12UL  dissociates to  CG and RL12UU: RL12UL <=> CG + RL12UU
   modifier: RL12UL
   rate = ku68 * RL12UL
499. Grb2 and RL12CU  bind yielding  RL12LU: Grb2 + RL12CU <=> RL12LU
   modifiers: Grb2, RL12CU
   rate = kbcg * Grb2 * RL12CU
500. RL12LU  dissociates to  Grb2 and RL12CU: RL12LU <=> Grb2 + RL12CU
   modifier: RL12LU
   rate = kucg * RL12LU
501. Grb2 and RL12CU  bind yielding  RL12CG: Grb2 + RL12CU <=> RL12CG
   modifiers: Grb2, RL12CU
   rate = 2 * kb68 * Grb2 * RL12CU
502. RL12CG  dissociates to  Grb2 and RL12CU: RL12CG <=> Grb2 + RL12CU
   modifier: RL12CG
   rate = ku68 * RL12CG
503. Grb2 and RL12LU  bind yielding  RL12LG: Grb2 + RL12LU <=> RL12LG
   modifiers: Grb2, RL12LU
   rate = 2 * kb68 * Grb2 * RL12LU
504. RL12LG  dissociates to  Grb2 and RL12LU: RL12LG <=> Grb2 + RL12LU
   modifier: RL12LG
   rate = ku68 * RL12LG
505. RL12LU  transforms in (singly-bound -> doubly-bound)  RL12CC: RL12LU <=> RL12CC
   modifier: RL12LU
   rate = 2 * kb68P * RL12LU
506. RL12CC  tranforms in (doubly-bound -> singly-bound)  RL12LU: RL12CC <=> RL12LU
   modifier: RL12CC
   rate = ku68M * RL12CC
507. Cbl and RL12UG  bind yielding  RL12CG: Cbl + RL12UG <=> RL12CG
   modifiers: Cbl, RL12UG
   rate = kb45 * Cbl * RL12UG
508. RL12CG  dissociates to  Cbl and RL12UG: RL12CG <=> Cbl + RL12UG
   modifier: RL12CG
   rate = ku45 * RL12CG
509. CG and RL12UG  bind yielding  RL12LG: CG + RL12UG <=> RL12LG
   modifiers: CG, RL12UG
   rate = kb45 * CG * RL12UG
510. RL12LG  dissociates to  CG and RL12UG: RL12LG <=> CG + RL12UG
   modifier: RL12LG
   rate = ku45 * RL12LG
511. Cbl and RL12UG  bind yielding  RL12UL: Cbl + RL12UG <=> RL12UL
   modifiers: Cbl, RL12UG
   rate = kbcg * Cbl * RL12UG
512. RL12UL  dissociates to Cbl and RL12UG: RL12UL <=> Cbl + RL12UG
   modifier: RL12UL
   rate = kucg * RL12UL
513. RL12UL  transforms in (singly-bound -> doubly-bound)  RL12CC: RL12UL <=> RL12CC
   modifier: RL12UL
   rate = kb45P * RL12UL
514. RL12CC  tranforms in (doubly-bound -> singly-bound)  RL12UL: RL12CC <=> RL12UL
   modifier: RL12CC
   rate = ku45M * RL12CC
515. RL12CG  transforms in (Cbl bind Grb2 directly)  RL12CC: RL12CG <=> RL12CC
   modifier: RL12CG
   rate = kbcgP * RL12CG
516. RL12CC  tranforms in (Cbl-Grb2 loose direct binding, but stay bound to EGFR)  RL12CG: RL12CC <=> RL12CG
   modifier: RL12CC
   rate = kucgM * RL12CC
517. Grb2 and RL12CG  bind yielding  RL12LG: Grb2 + RL12CG <=> RL12LG
   modifiers: Grb2, RL12CG
   rate = kbcg * Grb2 * RL12CG
518. RL12LG  dissociates to  Grb2 and RL12CG: RL12LG <=> Grb2 + RL12CG
   modifier: RL12LG
   rate = kucg * RL12LG
519. Cbl and Di10UU  bind yielding  Di10CU: Cbl + Di10UU <=> Di10CU
   modifiers: Cbl, Di10UU
   rate = kb45 * Cbl * Di10UU
520. Di10CU  dissociates to  Cbl and Di10UU: Di10CU <=> Cbl + Di10UU
   modifier: Di10CU
   rate = ku45 * Di10CU
521. CG and Di10UU  bind yielding  Di10LU: CG + Di10UU <=> Di10LU
   modifiers: CG, Di10UU
   rate = kb45 * CG * Di10UU
522. Di10LU  dissociates to  CG and Di10UU: Di10LU <=> CG + Di10UU
   modifier: Di10LU
   rate = ku45 * Di10LU
523. Grb2 and Di10CU  bind yielding  Di10LU: Grb2 + Di10CU <=> Di10LU
   modifiers: Grb2, Di10CU
   rate = kbcg * Grb2 * Di10CU
524. Di10LU  dissociates to  Grb2 and Di10CU: Di10LU <=> Grb2 + Di10CU
   modifier: Di10LU
   rate = kucg * Di10LU
525. Grb2 and Di01UU  bind yielding  Di01UG: Grb2 + Di01UU <=> Di01UG
   modifiers: Grb2, Di01UU
   rate = kb68 * Grb2 * Di01UU
526. Di01UG  dissociates to  Grb2 and Di01UU: Di01UG <=> Grb2 + Di01UU
   modifier: Di01UG
   rate = ku68 * Di01UG
527. CG and Di01UU  bind yielding  Di01UL: CG + Di01UU <=> Di01UL
   modifiers: CG, Di01UU
   rate = kb68 * CG * Di01UU
528. Di01UL  dissociates to  CG and Di01UU: Di01UL <=> CG + Di01UU
   modifier: Di01UL
   rate = ku68 * Di01UL
529. Cbl and Di01UG  bind yielding  Di01UL: Cbl + Di01UG <=> Di01UL
   modifiers: Cbl, Di01UG
   rate = kbcg * Cbl * Di01UG
530. Di01UL  dissociates to Cbl and Di01UG: Di01UL <=> Cbl + Di01UG
   modifier: Di01UL
   rate = kucg * Di01UL
531. Cbl and Di11UU  bind yielding  Di11CU: Cbl + Di11UU <=> Di11CU
   modifiers: Cbl, Di11UU
   rate = kb45 * Cbl * Di11UU
532. Di11CU  dissociates to  Cbl and Di11UU: Di11CU <=> Cbl + Di11UU
   modifier: Di11CU
   rate = ku45 * Di11CU
533. CG and Di11UU  bind yielding  Di11LU: CG + Di11UU <=> Di11LU
   modifiers: CG, Di11UU
   rate = kb45 * CG * Di11UU
534. Di11LU  dissociates to  CG and Di11UU: Di11LU <=> CG + Di11UU
   modifier: Di11LU
   rate = ku45 * Di11LU
535. Grb2 and Di11UU  bind yielding  Di11UG: Grb2 + Di11UU <=> Di11UG
   modifiers: Grb2, Di11UU
   rate = kb68 * Grb2 * Di11UU
536. Di11UG  dissociates to  Grb2 and Di11UU: Di11UG <=> Grb2 + Di11UU
   modifier: Di11UG
   rate = ku68 * Di11UG
537. CG and Di11UU  bind yielding  Di11UL: CG + Di11UU <=> Di11UL
   modifiers: CG, Di11UU
   rate = kb68 * CG * Di11UU
538. Di11UL  dissociates to  CG and Di11UU: Di11UL <=> CG + Di11UU
   modifier: Di11UL
   rate = ku68 * Di11UL
539. Grb2 and Di11CU  bind yielding  Di11LU: Grb2 + Di11CU <=> Di11LU
   modifiers: Grb2, Di11CU
   rate = kbcg * Grb2 * Di11CU
540. Di11LU  dissociates to  Grb2 and Di11CU: Di11LU <=> Grb2 + Di11CU
   modifier: Di11LU
   rate = kucg * Di11LU
541. Grb2 and Di11CU  bind yielding  Di11CG: Grb2 + Di11CU <=> Di11CG
   modifiers: Grb2, Di11CU
   rate = kb68 * Grb2 * Di11CU
542. Di11CG  dissociates to  Grb2 and Di11CU: Di11CG <=> Grb2 + Di11CU
   modifier: Di11CG
   rate = ku68 * Di11CG
543. Grb2 and Di11LU  bind yielding  Di11LG: Grb2 + Di11LU <=> Di11LG
   modifiers: Grb2, Di11LU
   rate = kb68 * Grb2 * Di11LU
544. Di11LG  dissociates to  Grb2 and Di11LU: Di11LG <=> Grb2 + Di11LU
   modifier: Di11LG
   rate = ku68 * Di11LG
545. Di11LU  transforms in (singly-bound -> doubly-bound)  Di11CC: Di11LU <=> Di11CC
   modifier: Di11LU
   rate = kb68P * Di11LU
546. Di11CC  tranforms in (doubly-bound -> singly-bound)  Di11LU: Di11CC <=> Di11LU
   modifier: Di11CC
   rate = ku68M * Di11CC
547. Cbl and Di11UG  bind yielding  Di11CG: Cbl + Di11UG <=> Di11CG
   modifiers: Cbl, Di11UG
   rate = kb45 * Cbl * Di11UG
548. Di11CG  dissociates to  Cbl and Di11UG: Di11CG <=> Cbl + Di11UG
   modifier: Di11CG
   rate = ku45 * Di11CG
549. CG and Di11UG  bind yielding  Di11LG: CG + Di11UG <=> Di11LG
   modifiers: CG, Di11UG
   rate = kb45 * CG * Di11UG
550. Di11LG  dissociates to  CG and Di11UG: Di11LG <=> CG + Di11UG
   modifier: Di11LG
   rate = ku45 * Di11LG
551. Cbl and Di11UG  bind yielding  Di11UL: Cbl + Di11UG <=> Di11UL
   modifiers: Cbl, Di11UG
   rate = kbcg * Cbl * Di11UG
552. Di11UL  dissociates to Cbl and Di11UG: Di11UL <=> Cbl + Di11UG
   modifier: Di11UL
   rate = kucg * Di11UL
553. Di11UL  transforms in (singly-bound -> doubly-bound)  Di11CC: Di11UL <=> Di11CC
   modifier: Di11UL
   rate = kb45P * Di11UL
554. Di11CC  tranforms in (doubly-bound -> singly-bound)  Di11UL: Di11CC <=> Di11UL
   modifier: Di11CC
   rate = ku45M * Di11CC
555. Di11CG  transforms in (Cbl bind Grb2 directly)  Di11CC: Di11CG <=> Di11CC
   modifier: Di11CG
   rate = kbcgP * Di11CG
556. Di11CC  tranforms in (Cbl-Grb2 loose direct binding, but stay bound to EGFR)  Di11CG: Di11CC <=> Di11CG
   modifier: Di11CC
   rate = kucgM * Di11CC
557. Grb2 and Di11CG  bind yielding  Di11LG: Grb2 + Di11CG <=> Di11LG
   modifiers: Grb2, Di11CG
   rate = kbcg * Grb2 * Di11CG
558. Di11LG  dissociates to  Grb2 and Di11CG: Di11LG <=> Grb2 + Di11CG
   modifier: Di11LG
   rate = kucg * Di11LG
559. Grb2 and Di02UU  bind yielding  Di02UG: Grb2 + Di02UU <=> Di02UG
   modifiers: Grb2, Di02UU
   rate = 2 * kb68 * Grb2 * Di02UU
560. Di02UG  dissociates to  Grb2 and Di02UU: Di02UG <=> Grb2 + Di02UU
   modifier: Di02UG
   rate = ku68 * Di02UG
561. CG and Di02UU  bind yielding  Di02UL: CG + Di02UU <=> Di02UL
   modifiers: CG, Di02UU
   rate = 2 * kb68 * CG * Di02UU
562. Di02UL  dissociates to  CG and Di02UU: Di02UL <=> CG + Di02UU
   modifier: Di02UL
   rate = ku68 * Di02UL
563. Cbl and Di02UG  bind yielding  Di02UL: Cbl + Di02UG <=> Di02UL
   modifiers: Cbl, Di02UG
   rate = kbcg * Cbl * Di02UG
564. Di02UL  dissociates to Cbl and Di02UG: Di02UL <=> Cbl + Di02UG
   modifier: Di02UL
   rate = kucg * Di02UL
565. Cbl and Di12UU  bind yielding  Di12CU: Cbl + Di12UU <=> Di12CU
   modifiers: Cbl, Di12UU
   rate = kb45 * Cbl * Di12UU
566. Di12CU  dissociates to  Cbl and Di12UU: Di12CU <=> Cbl + Di12UU
   modifier: Di12CU
   rate = ku45 * Di12CU
567. CG and Di12UU  bind yielding  Di12LU: CG + Di12UU <=> Di12LU
   modifiers: CG, Di12UU
   rate = kb45 * CG * Di12UU
568. Di12LU  dissociates to  CG and Di12UU: Di12LU <=> CG + Di12UU
   modifier: Di12LU
   rate = ku45 * Di12LU
569. Grb2 and Di12UU  bind yielding  Di12UG: Grb2 + Di12UU <=> Di12UG
   modifiers: Grb2, Di12UU
   rate = 2 * kb68 * Grb2 * Di12UU
570. Di12UG  dissociates to  Grb2 and Di12UU: Di12UG <=> Grb2 + Di12UU
   modifier: Di12UG
   rate = ku68 * Di12UG
571. CG and Di12UU  bind yielding  Di12UL: CG + Di12UU <=> Di12UL
   modifiers: CG, Di12UU
   rate = 2 * kb68 * CG * Di12UU
572. Di12UL  dissociates to  CG and Di12UU: Di12UL <=> CG + Di12UU
   modifier: Di12UL
   rate = ku68 * Di12UL
573. Grb2 and Di12CU  bind yielding  Di12LU: Grb2 + Di12CU <=> Di12LU
   modifiers: Grb2, Di12CU
   rate = kbcg * Grb2 * Di12CU
574. Di12LU  dissociates to  Grb2 and Di12CU: Di12LU <=> Grb2 + Di12CU
   modifier: Di12LU
   rate = kucg * Di12LU
575. Grb2 and Di12CU  bind yielding  Di12CG: Grb2 + Di12CU <=> Di12CG
   modifiers: Grb2, Di12CU
   rate = 2 * kb68 * Grb2 * Di12CU
576. Di12CG  dissociates to  Grb2 and Di12CU: Di12CG <=> Grb2 + Di12CU
   modifier: Di12CG
   rate = ku68 * Di12CG
577. Grb2 and Di12LU  bind yielding  Di12LG: Grb2 + Di12LU <=> Di12LG
   modifiers: Grb2, Di12LU
   rate = 2 * kb68 * Grb2 * Di12LU
578. Di12LG  dissociates to  Grb2 and Di12LU: Di12LG <=> Grb2 + Di12LU
   modifier: Di12LG
   rate = ku68 * Di12LG
579. Di12LU  transforms in (singly-bound -> doubly-bound)  Di12CC: Di12LU <=> Di12CC
   modifier: Di12LU
   rate = 2 * kb68P * Di12LU
580. Di12CC  tranforms in (doubly-bound -> singly-bound)  Di12LU: Di12CC <=> Di12LU
   modifier: Di12CC
   rate = ku68M * Di12CC
581. Cbl and Di12UG  bind yielding  Di12CG: Cbl + Di12UG <=> Di12CG
   modifiers: Cbl, Di12UG
   rate = kb45 * Cbl * Di12UG
582. Di12CG  dissociates to  Cbl and Di12UG: Di12CG <=> Cbl + Di12UG
   modifier: Di12CG
   rate = ku45 * Di12CG
583. CG and Di12UG  bind yielding  Di12LG: CG + Di12UG <=> Di12LG
   modifiers: CG, Di12UG
   rate = kb45 * CG * Di12UG
584. Di12LG  dissociates to  CG and Di12UG: Di12LG <=> CG + Di12UG
   modifier: Di12LG
   rate = ku45 * Di12LG
585. Cbl and Di12UG  bind yielding  Di12UL: Cbl + Di12UG <=> Di12UL
   modifiers: Cbl, Di12UG
   rate = kbcg * Cbl * Di12UG
586. Di12UL  dissociates to Cbl and Di12UG: Di12UL <=> Cbl + Di12UG
   modifier: Di12UL
   rate = kucg * Di12UL
587. Di12UL  transforms in (singly-bound -> doubly-bound)  Di12CC: Di12UL <=> Di12CC
   modifier: Di12UL
   rate = kb45P * Di12UL
588. Di12CC  tranforms in (doubly-bound -> singly-bound)  Di12UL: Di12CC <=> Di12UL
   modifier: Di12CC
   rate = ku45M * Di12CC
589. Di12CG  transforms in (Cbl bind Grb2 directly)  Di12CC: Di12CG <=> Di12CC
   modifier: Di12CG
   rate = kbcgP * Di12CG
590. Di12CC  tranforms in (Cbl-Grb2 loose direct binding, but stay bound to EGFR)  Di12CG: Di12CC <=> Di12CG
   modifier: Di12CC
   rate = kucgM * Di12CC
591. Grb2 and Di12CG  bind yielding  Di12LG: Grb2 + Di12CG <=> Di12LG
   modifiers: Grb2, Di12CG
   rate = kbcg * Grb2 * Di12CG
592. Di12LG  dissociates to  Grb2 and Di12CG: Di12LG <=> Grb2 + Di12CG
   modifier: Di12LG
   rate = kucg * Di12LG
593. Cbl and Da10UU  bind yielding  Da10CU: Cbl + Da10UU <=> Da10CU
   modifiers: Cbl, Da10UU
   rate = kb45 * Cbl * Da10UU
594. Da10CU  dissociates to  Cbl and Da10UU: Da10CU <=> Cbl + Da10UU
   modifier: Da10CU
   rate = ku45 * Da10CU
595. CG and Da10UU  bind yielding  Da10LU: CG + Da10UU <=> Da10LU
   modifiers: CG, Da10UU
   rate = kb45 * CG * Da10UU
596. Da10LU  dissociates to  CG and Da10UU: Da10LU <=> CG + Da10UU
   modifier: Da10LU
   rate = ku45 * Da10LU
597. Grb2 and Da10CU  bind yielding  Da10LU: Grb2 + Da10CU <=> Da10LU
   modifiers: Grb2, Da10CU
   rate = kbcg * Grb2 * Da10CU
598. Da10LU  dissociates to  Grb2 and Da10CU: Da10LU <=> Grb2 + Da10CU
   modifier: Da10LU
   rate = kucg * Da10LU
599. Grb2 and Da01UU  bind yielding  Da01UG: Grb2 + Da01UU <=> Da01UG
   modifiers: Grb2, Da01UU
   rate = kb68 * Grb2 * Da01UU
600. Da01UG  dissociates to  Grb2 and Da01UU: Da01UG <=> Grb2 + Da01UU
   modifier: Da01UG
   rate = ku68 * Da01UG
601. CG and Da01UU  bind yielding  Da01UL: CG + Da01UU <=> Da01UL
   modifiers: CG, Da01UU
   rate = kb68 * CG * Da01UU
602. Da01UL  dissociates to  CG and Da01UU: Da01UL <=> CG + Da01UU
   modifier: Da01UL
   rate = ku68 * Da01UL
603. Cbl and Da01UG  bind yielding  Da01UL: Cbl + Da01UG <=> Da01UL
   modifiers: Cbl, Da01UG
   rate = kbcg * Cbl * Da01UG
604. Da01UL  dissociates to Cbl and Da01UG: Da01UL <=> Cbl + Da01UG
   modifier: Da01UL
   rate = kucg * Da01UL
605. Cbl and Da11UU  bind yielding  Da11CU: Cbl + Da11UU <=> Da11CU
   modifiers: Cbl, Da11UU
   rate = kb45 * Cbl * Da11UU
606. Da11CU  dissociates to  Cbl and Da11UU: Da11CU <=> Cbl + Da11UU
   modifier: Da11CU
   rate = ku45 * Da11CU
607. CG and Da11UU  bind yielding  Da11LU: CG + Da11UU <=> Da11LU
   modifiers: CG, Da11UU
   rate = kb45 * CG * Da11UU
608. Da11LU  dissociates to  CG and Da11UU: Da11LU <=> CG + Da11UU
   modifier: Da11LU
   rate = ku45 * Da11LU
609. Grb2 and Da11UU  bind yielding  Da11UG: Grb2 + Da11UU <=> Da11UG
   modifiers: Grb2, Da11UU
   rate = kb68 * Grb2 * Da11UU
610. Da11UG  dissociates to  Grb2 and Da11UU: Da11UG <=> Grb2 + Da11UU
   modifier: Da11UG
   rate = ku68 * Da11UG
611. CG and Da11UU  bind yielding  Da11UL: CG + Da11UU <=> Da11UL
   modifiers: CG, Da11UU
   rate = kb68 * CG * Da11UU
612. Da11UL  dissociates to  CG and Da11UU: Da11UL <=> CG + Da11UU
   modifier: Da11UL
   rate = ku68 * Da11UL
613. Grb2 and Da11CU  bind yielding  Da11LU: Grb2 + Da11CU <=> Da11LU
   modifiers: Grb2, Da11CU
   rate = kbcg * Grb2 * Da11CU
614. Da11LU  dissociates to  Grb2 and Da11CU: Da11LU <=> Grb2 + Da11CU
   modifier: Da11LU
   rate = kucg * Da11LU
615. Grb2 and Da11CU  bind yielding  Da11CG: Grb2 + Da11CU <=> Da11CG
   modifiers: Grb2, Da11CU
   rate = kb68 * Grb2 * Da11CU
616. Da11CG  dissociates to  Grb2 and Da11CU: Da11CG <=> Grb2 + Da11CU
   modifier: Da11CG
   rate = ku68 * Da11CG
617. Grb2 and Da11LU  bind yielding  Da11LG: Grb2 + Da11LU <=> Da11LG
   modifiers: Grb2, Da11LU
   rate = kb68 * Grb2 * Da11LU
618. Da11LG  dissociates to  Grb2 and Da11LU: Da11LG <=> Grb2 + Da11LU
   modifier: Da11LG
   rate = ku68 * Da11LG
619. Da11LU  transforms in (singly-bound -> doubly-bound)  Da11CC: Da11LU <=> Da11CC
   modifier: Da11LU
   rate = kb68P * Da11LU
620. Da11CC  tranforms in (doubly-bound -> singly-bound)  Da11LU: Da11CC <=> Da11LU
   modifier: Da11CC
   rate = ku68M * Da11CC
621. Cbl and Da11UG  bind yielding  Da11CG: Cbl + Da11UG <=> Da11CG
   modifiers: Cbl, Da11UG
   rate = kb45 * Cbl * Da11UG
622. Da11CG  dissociates to  Cbl and Da11UG: Da11CG <=> Cbl + Da11UG
   modifier: Da11CG
   rate = ku45 * Da11CG
623. CG and Da11UG  bind yielding  Da11LG: CG + Da11UG <=> Da11LG
   modifiers: CG, Da11UG
   rate = kb45 * CG * Da11UG
624. Da11LG  dissociates to  CG and Da11UG: Da11LG <=> CG + Da11UG
   modifier: Da11LG
   rate = ku45 * Da11LG
625. Cbl and Da11UG  bind yielding  Da11UL: Cbl + Da11UG <=> Da11UL
   modifiers: Cbl, Da11UG
   rate = kbcg * Cbl * Da11UG
626. Da11UL  dissociates to Cbl and Da11UG: Da11UL <=> Cbl + Da11UG
   modifier: Da11UL
   rate = kucg * Da11UL
627. Da11UL  transforms in (singly-bound -> doubly-bound)  Da11CC: Da11UL <=> Da11CC
   modifier: Da11UL
   rate = kb45P * Da11UL
628. Da11CC  tranforms in (doubly-bound -> singly-bound)  Da11UL: Da11CC <=> Da11UL
   modifier: Da11CC
   rate = ku45M * Da11CC
629. Da11CG  transforms in (Cbl bind Grb2 directly)  Da11CC: Da11CG <=> Da11CC
   modifier: Da11CG
   rate = kbcgP * Da11CG
630. Da11CC  tranforms in (Cbl-Grb2 loose direct binding, but stay bound to EGFR)  Da11CG: Da11CC <=> Da11CG
   modifier: Da11CC
   rate = kucgM * Da11CC
631. Grb2 and Da11CG  bind yielding  Da11LG: Grb2 + Da11CG <=> Da11LG
   modifiers: Grb2, Da11CG
   rate = kbcg * Grb2 * Da11CG
632. Da11LG  dissociates to  Grb2 and Da11CG: Da11LG <=> Grb2 + Da11CG
   modifier: Da11LG
   rate = kucg * Da11LG
633. Grb2 and Da02UU  bind yielding  Da02UG: Grb2 + Da02UU <=> Da02UG
   modifiers: Grb2, Da02UU
   rate = 2 * kb68 * Grb2 * Da02UU
634. Da02UG  dissociates to  Grb2 and Da02UU: Da02UG <=> Grb2 + Da02UU
   modifier: Da02UG
   rate = ku68 * Da02UG
635. CG and Da02UU  bind yielding  Da02UL: CG + Da02UU <=> Da02UL
   modifiers: CG, Da02UU
   rate = 2 * kb68 * CG * Da02UU
636. Da02UL  dissociates to  CG and Da02UU: Da02UL <=> CG + Da02UU
   modifier: Da02UL
   rate = ku68 * Da02UL
637. Cbl and Da02UG  bind yielding  Da02UL: Cbl + Da02UG <=> Da02UL
   modifiers: Cbl, Da02UG
   rate = kbcg * Cbl * Da02UG
638. Da02UL  dissociates to Cbl and Da02UG: Da02UL <=> Cbl + Da02UG
   modifier: Da02UL
   rate = kucg * Da02UL
639. Cbl and Da12UU  bind yielding  Da12CU: Cbl + Da12UU <=> Da12CU
   modifiers: Cbl, Da12UU
   rate = kb45 * Cbl * Da12UU
640. Da12CU  dissociates to  Cbl and Da12UU: Da12CU <=> Cbl + Da12UU
   modifier: Da12CU
   rate = ku45 * Da12CU
641. CG and Da12UU  bind yielding  Da12LU: CG + Da12UU <=> Da12LU
   modifiers: CG, Da12UU
   rate = kb45 * CG * Da12UU
642. Da12LU  dissociates to  CG and Da12UU: Da12LU <=> CG + Da12UU
   modifier: Da12LU
   rate = ku45 * Da12LU
643. Grb2 and Da12UU  bind yielding  Da12UG: Grb2 + Da12UU <=> Da12UG
   modifiers: Grb2, Da12UU
   rate = 2 * kb68 * Grb2 * Da12UU
644. Da12UG  dissociates to  Grb2 and Da12UU: Da12UG <=> Grb2 + Da12UU
   modifier: Da12UG
   rate = ku68 * Da12UG
645. CG and Da12UU  bind yielding  Da12UL: CG + Da12UU <=> Da12UL
   modifiers: CG, Da12UU
   rate = 2 * kb68 * CG * Da12UU
646. Da12UL  dissociates to  CG and Da12UU: Da12UL <=> CG + Da12UU
   modifier: Da12UL
   rate = ku68 * Da12UL
647. Grb2 and Da12CU  bind yielding  Da12LU: Grb2 + Da12CU <=> Da12LU
   modifiers: Grb2, Da12CU
   rate = kbcg * Grb2 * Da12CU
648. Da12LU  dissociates to  Grb2 and Da12CU: Da12LU <=> Grb2 + Da12CU
   modifier: Da12LU
   rate = kucg * Da12LU
649. Grb2 and Da12CU  bind yielding  Da12CG: Grb2 + Da12CU <=> Da12CG
   modifiers: Grb2, Da12CU
   rate = 2 * kb68 * Grb2 * Da12CU
650. Da12CG  dissociates to  Grb2 and Da12CU: Da12CG <=> Grb2 + Da12CU
   modifier: Da12CG
   rate = ku68 * Da12CG
651. Grb2 and Da12LU  bind yielding  Da12LG: Grb2 + Da12LU <=> Da12LG
   modifiers: Grb2, Da12LU
   rate = 2 * kb68 * Grb2 * Da12LU
652. Da12LG  dissociates to  Grb2 and Da12LU: Da12LG <=> Grb2 + Da12LU
   modifier: Da12LG
   rate = ku68 * Da12LG
653. Da12LU  transforms in (singly-bound -> doubly-bound)  Da12CC: Da12LU <=> Da12CC
   modifier: Da12LU
   rate = 2 * kb68P * Da12LU
654. Da12CC  tranforms in (doubly-bound -> singly-bound)  Da12LU: Da12CC <=> Da12LU
   modifier: Da12CC
   rate = ku68M * Da12CC
655. Cbl and Da12UG  bind yielding  Da12CG: Cbl + Da12UG <=> Da12CG
   modifiers: Cbl, Da12UG
   rate = kb45 * Cbl * Da12UG
656. Da12CG  dissociates to  Cbl and Da12UG: Da12CG <=> Cbl + Da12UG
   modifier: Da12CG
   rate = ku45 * Da12CG
657. CG and Da12UG  bind yielding  Da12LG: CG + Da12UG <=> Da12LG
   modifiers: CG, Da12UG
   rate = kb45 * CG * Da12UG
658. Da12LG  dissociates to  CG and Da12UG: Da12LG <=> CG + Da12UG
   modifier: Da12LG
   rate = ku45 * Da12LG
659. Cbl and Da12UG  bind yielding  Da12UL: Cbl + Da12UG <=> Da12UL
   modifiers: Cbl, Da12UG
   rate = kbcg * Cbl * Da12UG
660. Da12UL  dissociates to Cbl and Da12UG: Da12UL <=> Cbl + Da12UG
   modifier: Da12UL
   rate = kucg * Da12UL
661. Da12UL  transforms in (singly-bound -> doubly-bound)  Da12CC: Da12UL <=> Da12CC
   modifier: Da12UL
   rate = kb45P * Da12UL
662. Da12CC  tranforms in (doubly-bound -> singly-bound)  Da12UL: Da12CC <=> Da12UL
   modifier: Da12CC
   rate = ku45M * Da12CC
663. Da12CG  transforms in (Cbl bind Grb2 directly)  Da12CC: Da12CG <=> Da12CC
   modifier: Da12CG
   rate = kbcgP * Da12CG
664. Da12CC  tranforms in (Cbl-Grb2 loose direct binding, but stay bound to EGFR)  Da12CG: Da12CC <=> Da12CG
   modifier: Da12CC
   rate = kucgM * Da12CC
665. Grb2 and Da12CG  bind yielding  Da12LG: Grb2 + Da12CG <=> Da12LG
   modifiers: Grb2, Da12CG
   rate = kbcg * Grb2 * Da12CG
666. Da12LG  dissociates to  Grb2 and Da12CG: Da12LG <=> Grb2 + Da12CG
   modifier: Da12LG
   rate = kucg * Da12LG
667. Cbl and DiL10UU  bind yielding  DiL10CU: Cbl + DiL10UU <=> DiL10CU
   modifiers: Cbl, DiL10UU
   rate = kb45 * Cbl * DiL10UU
668. DiL10CU  dissociates to  Cbl and DiL10UU: DiL10CU <=> Cbl + DiL10UU
   modifier: DiL10CU
   rate = ku45 * DiL10CU
669. CG and DiL10UU  bind yielding  DiL10LU: CG + DiL10UU <=> DiL10LU
   modifiers: CG, DiL10UU
   rate = kb45 * CG * DiL10UU
670. DiL10LU  dissociates to  CG and DiL10UU: DiL10LU <=> CG + DiL10UU
   modifier: DiL10LU
   rate = ku45 * DiL10LU
671. Grb2 and DiL10CU  bind yielding  DiL10LU: Grb2 + DiL10CU <=> DiL10LU
   modifiers: Grb2, DiL10CU
   rate = kbcg * Grb2 * DiL10CU
672. DiL10LU  dissociates to  Grb2 and DiL10CU: DiL10LU <=> Grb2 + DiL10CU
   modifier: DiL10LU
   rate = kucg * DiL10LU
673. Grb2 and DiL01UU  bind yielding  DiL01UG: Grb2 + DiL01UU <=> DiL01UG
   modifiers: Grb2, DiL01UU
   rate = kb68 * Grb2 * DiL01UU
674. DiL01UG  dissociates to  Grb2 and DiL01UU: DiL01UG <=> Grb2 + DiL01UU
   modifier: DiL01UG
   rate = ku68 * DiL01UG
675. CG and DiL01UU  bind yielding  DiL01UL: CG + DiL01UU <=> DiL01UL
   modifiers: CG, DiL01UU
   rate = kb68 * CG * DiL01UU
676. DiL01UL  dissociates to  CG and DiL01UU: DiL01UL <=> CG + DiL01UU
   modifier: DiL01UL
   rate = ku68 * DiL01UL
677. Cbl and DiL01UG  bind yielding  DiL01UL: Cbl + DiL01UG <=> DiL01UL
   modifiers: Cbl, DiL01UG
   rate = kbcg * Cbl * DiL01UG
678. DiL01UL  dissociates to Cbl and DiL01UG: DiL01UL <=> Cbl + DiL01UG
   modifier: DiL01UL
   rate = kucg * DiL01UL
679. Cbl and DiL11UU  bind yielding  DiL11CU: Cbl + DiL11UU <=> DiL11CU
   modifiers: Cbl, DiL11UU
   rate = kb45 * Cbl * DiL11UU
680. DiL11CU  dissociates to  Cbl and DiL11UU: DiL11CU <=> Cbl + DiL11UU
   modifier: DiL11CU
   rate = ku45 * DiL11CU
681. CG and DiL11UU  bind yielding  DiL11LU: CG + DiL11UU <=> DiL11LU
   modifiers: CG, DiL11UU
   rate = kb45 * CG * DiL11UU
682. DiL11LU  dissociates to  CG and DiL11UU: DiL11LU <=> CG + DiL11UU
   modifier: DiL11LU
   rate = ku45 * DiL11LU
683. Grb2 and DiL11UU  bind yielding  DiL11UG: Grb2 + DiL11UU <=> DiL11UG
   modifiers: Grb2, DiL11UU
   rate = kb68 * Grb2 * DiL11UU
684. DiL11UG  dissociates to  Grb2 and DiL11UU: DiL11UG <=> Grb2 + DiL11UU
   modifier: DiL11UG
   rate = ku68 * DiL11UG
685. CG and DiL11UU  bind yielding  DiL11UL: CG + DiL11UU <=> DiL11UL
   modifiers: CG, DiL11UU
   rate = kb68 * CG * DiL11UU
686. DiL11UL  dissociates to  CG and DiL11UU: DiL11UL <=> CG + DiL11UU
   modifier: DiL11UL
   rate = ku68 * DiL11UL
687. Grb2 and DiL11CU  bind yielding  DiL11LU: Grb2 + DiL11CU <=> DiL11LU
   modifiers: Grb2, DiL11CU
   rate = kbcg * Grb2 * DiL11CU
688. DiL11LU  dissociates to  Grb2 and DiL11CU: DiL11LU <=> Grb2 + DiL11CU
   modifier: DiL11LU
   rate = kucg * DiL11LU
689. Grb2 and DiL11CU  bind yielding  DiL11CG: Grb2 + DiL11CU <=> DiL11CG
   modifiers: Grb2, DiL11CU
   rate = kb68 * Grb2 * DiL11CU
690. DiL11CG  dissociates to  Grb2 and DiL11CU: DiL11CG <=> Grb2 + DiL11CU
   modifier: DiL11CG
   rate = ku68 * DiL11CG
691. Grb2 and DiL11LU  bind yielding  DiL11LG: Grb2 + DiL11LU <=> DiL11LG
   modifiers: Grb2, DiL11LU
   rate = kb68 * Grb2 * DiL11LU
692. DiL11LG  dissociates to  Grb2 and DiL11LU: DiL11LG <=> Grb2 + DiL11LU
   modifier: DiL11LG
   rate = ku68 * DiL11LG
693. DiL11LU  transforms in (singly-bound -> doubly-bound)  DiL11CC: DiL11LU <=> DiL11CC
   modifier: DiL11LU
   rate = kb68P * DiL11LU
694. DiL11CC  tranforms in (doubly-bound -> singly-bound)  DiL11LU: DiL11CC <=> DiL11LU
   modifier: DiL11CC
   rate = ku68M * DiL11CC
695. Cbl and DiL11UG  bind yielding  DiL11CG: Cbl + DiL11UG <=> DiL11CG
   modifiers: Cbl, DiL11UG
   rate = kb45 * Cbl * DiL11UG
696. DiL11CG  dissociates to  Cbl and DiL11UG: DiL11CG <=> Cbl + DiL11UG
   modifier: DiL11CG
   rate = ku45 * DiL11CG
697. CG and DiL11UG  bind yielding  DiL11LG: CG + DiL11UG <=> DiL11LG
   modifiers: CG, DiL11UG
   rate = kb45 * CG * DiL11UG
698. DiL11LG  dissociates to  CG and DiL11UG: DiL11LG <=> CG + DiL11UG
   modifier: DiL11LG
   rate = ku45 * DiL11LG
699. Cbl and DiL11UG  bind yielding  DiL11UL: Cbl + DiL11UG <=> DiL11UL
   modifiers: Cbl, DiL11UG
   rate = kbcg * Cbl * DiL11UG
700. DiL11UL  dissociates to Cbl and DiL11UG: DiL11UL <=> Cbl + DiL11UG
   modifier: DiL11UL
   rate = kucg * DiL11UL
701. DiL11UL  transforms in (singly-bound -> doubly-bound)  DiL11CC: DiL11UL <=> DiL11CC
   modifier: DiL11UL
   rate = kb45P * DiL11UL
702. DiL11CC  tranforms in (doubly-bound -> singly-bound)  DiL11UL: DiL11CC <=> DiL11UL
   modifier: DiL11CC
   rate = ku45M * DiL11CC
703. DiL11CG  transforms in (Cbl bind Grb2 directly)  DiL11CC: DiL11CG <=> DiL11CC
   modifier: DiL11CG
   rate = kbcgP * DiL11CG
704. DiL11CC  tranforms in (Cbl-Grb2 loose direct binding, but stay bound to EGFR)  DiL11CG: DiL11CC <=> DiL11CG
   modifier: DiL11CC
   rate = kucgM * DiL11CC